Pathway figure: Pab1p mediates MFA2 translation regulation in a p38 MAPK/Hog1p-regulated pathway
Paper: p38 Mitogen-Activated Protein Kinase/Hog1p Regulates Translation of the AU-Rich-Element-Bearing MFA2 Transcript. Shobha Vasudevan, et al. Mol Cell Biol. 2005 Nov;25(22):9753-9763. PMC1280266, FIG. 6
Automatic matches of the figure's words to Homo sapiens gene names (unchecked): MAPK13, MAPK12, MAPK14, MAPK11

Caption: Pab1p mediates MFA2 translation regulation in a p38 MAPK/Hog1p-regulated pathway. p38 MAPK/Hog1p mediates translation regulation through the MFA2 3′-UTR in response to the presence of glucose medium growth conditions. In glucose-grown cultures, the 3′-UTR recruits Pub1p and Pab1p, which can interact with the eIF4G/cap complex as well. Pab1p may under these conditions be recruited to the AU element and interact with the eIF4G/cap complex. Such an mRNP would prevent the cap/poly(A) interaction that may be necessary to promote translation. Furthermore, the Pub1p-bound message may be localized to translationally silenced locations in the cell as described for the mammalian homolog TIA-1. Alternatively, in nonglucose conditions p38 MAPK/Hog1p may modulate Pub1p and Pab1p indirectly through unknown factors (represented as “?”) to prevent their recruitment to the MFA2 3′-UTR. The cap complex would not be involved in forming a translationally silenced complex through interactions with the 3′-UTR-3′-UTR-bound factors. This may be feasible due to the truncated form of Pab1p, the 53-kDa form, binding to the MFA2 3′-UTR instead of the full-length form (Pab1p). Pab1p may be modified such that the full-length form binds the poly(A) tail instead of the 3′-UTR, permitting a translationally favorable mRNP complex. Additionally, in the absence of Pub1p bound to the 3′-UTR, the transcript may be mobilized onto polysomes (depicted as 40S and 60S).
